# CYP11B1-CYP11B2 fusion to ACTH-cortisol signaling pathway
KEGG network element N00298, Homo sapiens
Type: Variant

## Definition
ACTH -> (MC2R+MRAP) -> GNAS -> ADCY -> cAMP -> PKA -> (NR5A1,NR4A1,SP1,PBX1,CREB) => CYP11B2* -> Aldosterone

## Steps
(1) ACTH (POMC) activates (MC2R+MRAP).
(2) (MC2R+MRAP) activates GNAS.
(3) GNAS activates ADCY (ADCY1, ADCY2, ADCY3, ADCY4, ADCY5, ADCY6, ADCY7, ADCY8, ADCY9).
(4) ADCY leads to cAMP (3', 5'-Cyclic AMP).
(5) cAMP activates PKA (PRKACA+PRKACB+PRKACG).
(6) PKA activates (NR5A1,NR4A1,SP1,PBX1,CREB) (NR5A1, NR4A1, SP1, PBX1, CREB3, CREB1, ATF2, ATF6B, CREB3L4, ATF4, CREB3L2, CREB3L3, CREB3L1, CREB5).
(7) (NR5A1,NR4A1,SP1,PBX1,CREB) induces expression of CYP11B2*.
(8) CYP11B2* leads to Aldosterone.

## Variants
1585v1 (CYP11B2*)  CYP11B1-CYP11B2 fusion

## Metabolites
3',5'-Cyclic AMP (C00575)
Aldosterone (C01780)

## Genes
POMC; proopiomelanocortin (GeneID 5443)
MC2R; melanocortin 2 receptor (GeneID 4158)
MRAP; melanocortin 2 receptor accessory protein (GeneID 56246)
GNAS; GNAS complex locus (GeneID 2778)
ADCY1; adenylate cyclase 1 (GeneID 107)
ADCY2; adenylate cyclase 2 (GeneID 108)
ADCY3; adenylate cyclase 3 (GeneID 109)
ADCY4; adenylate cyclase 4 (GeneID 196883)
ADCY5; adenylate cyclase 5 (GeneID 111)
ADCY6; adenylate cyclase 6 (GeneID 112)
ADCY7; adenylate cyclase 7 (GeneID 113)
ADCY8; adenylate cyclase 8 (GeneID 114)
ADCY9; adenylate cyclase 9 (GeneID 115)
PRKACA; protein kinase cAMP-activated catalytic subunit alpha (GeneID 5566)
PRKACB; protein kinase cAMP-activated catalytic subunit beta (GeneID 5567)
PRKACG; protein kinase cAMP-activated catalytic subunit gamma (GeneID 5568)
NR5A1; nuclear receptor subfamily 5 group A member 1 (GeneID 2516)
NR4A1; nuclear receptor subfamily 4 group A member 1 (GeneID 3164)
SP1; Sp1 transcription factor (GeneID 6667)
PBX1; PBX homeobox 1 (GeneID 5087)
CREB3; cAMP responsive element binding protein 3 (GeneID 10488)
CREB1; cAMP responsive element binding protein 1 (GeneID 1385)
ATF2; activating transcription factor 2 (GeneID 1386)
ATF6B; activating transcription factor 6 beta (GeneID 1388)
CREB3L4; cAMP responsive element binding protein 3 like 4 (GeneID 148327)
ATF4; activating transcription factor 4 (GeneID 468)
CREB3L2; cAMP responsive element binding protein 3 like 2 (GeneID 64764)
CREB3L3; cAMP responsive element binding protein 3 like 3 (GeneID 84699)
CREB3L1; cAMP responsive element binding protein 3 like 1 (GeneID 90993)
CREB5; cAMP responsive element binding protein 5 (GeneID 9586)
CYP11B2; cytochrome P450 family 11 subfamily B member 2 (GeneID 1585)

## Network maps
CRH-ACTH-cortisol signaling (nt06310)

## Diseases
Glucocorticoid-remediable aldosteronism (GRA) (H00602)

## References
Vaidya A et al. Genetics of primary aldosteronism. Endocr Pract 21:400-5 (2015) doi:10.4158/EP14512.RA
Al-Salameh A et al. Overview of the genetic determinants of primary aldosteronism. Appl Clin Genet 7:67-79 (2014) doi:10.2147/TACG.S45620
